Caption: Intracellular signaling pathways for GPCR. Inactive GPCR exists as a complex unit consisting of α subunit bound to GDP and the βγ subunits. The binding of external signal molecules to a GPCR makes it active and results in a conformational change. During conformation, the GDP of α subunits forms to GTP, and the separation of α and βγ subunits occurs. When an active Gα subunit dissociates from the GPCR, it may interact with other proteins, triggering a signaling pathway that leads to cell growth and motility, cell proliferation, tumor progression, invasion, metastasis etc., depending on the binding proteins. The figure was created using tools obtained from BioRender.com.
Paper: Role of Receptors in Relation to Plaques and Tangles in Alzheimer’s Disease Pathology. Kavita Sharma, et al. Int J Mol Sci. 2021 Dec;22(23):12987. PMC8657621, F2
Pathway figure: Receptors in Relation to Plaques and Tangles in Alzheimer’s Disease Pathology
